Isoproterenol (part 8 of 10)
Rattus norvegicus, Comparative Toxicogenomics Database, MeSH D007545

- [Dietary Fats co-treated with Isoproterenol] results in increased leukocyte migration involved in inflammatory response, in Heart (PMID 32329363)
- [Glyburide co-treated with Isoproterenol] results in increased leukocyte migration involved in inflammatory response, in Heart (PMID 35305975)
- Isoproterenol results in increased leukocyte migration involved in inflammatory response, in Heart (PMID 24117263, 26056852, 32329363)
- Isoproterenol results in increased leukocyte migration involved in inflammatory response, in Myocardium (PMID 36593721, 37806379)
- oleuropein inhibits the reaction [Isoproterenol results in increased leukocyte migration involved in inflammatory response], in Heart (PMID 26056852)
- protocatechuic acid inhibits the reaction [Isoproterenol results in increased leukocyte migration involved in inflammatory response], in Myocardium (PMID 36593721)
- punicalagin inhibits the reaction [Isoproterenol results in increased leukocyte migration involved in inflammatory response], in Myocardium (PMID 37806379)
- pyrvinium inhibits the reaction [[Glyburide co-treated with Isoproterenol] results in increased leukocyte migration involved in inflammatory response], in Heart (PMID 35305975)
- pyrvinium inhibits the reaction [Isoproterenol results in increased leukocyte migration involved in inflammatory response], in Heart (PMID 35305975)
- Quercetin inhibits the reaction [Isoproterenol results in increased leukocyte migration involved in inflammatory response], in Heart (PMID 24117263)
- Rutin inhibits the reaction [Isoproterenol results in increased leukocyte migration involved in inflammatory response], in Heart (PMID 24117263)
- Valsartan inhibits the reaction [Isoproterenol results in increased leukocyte migration involved in inflammatory response], in Heart (PMID 24117263)
- Isoproterenol results in decreased lipid biosynthetic process, in Adipose Tissue, Brown, Adipocytes, Brown (PMID 3041967)
- 5-Methoxypsoralen inhibits the reaction [[Isoproterenol affects lipid catabolic process] which results in increased abundance of Lipid Peroxides], in Serum (PMID 35815753)
- 5-Methoxypsoralen inhibits the reaction [[Isoproterenol affects lipid catabolic process] which results in increased abundance of Lipid Peroxides], in Heart (PMID 35815753)
- 5-Methoxypsoralen inhibits the reaction [[Isoproterenol affects lipid catabolic process] which results in increased abundance of Thiobarbituric Acid Reactive Substances], in Serum (PMID 35815753)
- 5-Methoxypsoralen inhibits the reaction [[Isoproterenol affects lipid catabolic process] which results in increased abundance of Thiobarbituric Acid Reactive Substances], in Heart (PMID 35815753)
- 7-hydroxycoumarin inhibits the reaction [Isoproterenol results in increased lipid catabolic process], in Plasma (PMID 26995004)
- 8-Bromo Cyclic Adenosine Monophosphate inhibits the reaction [Melatonin inhibits the reaction [Isoproterenol results in increased lipid catabolic process]], in Abdomen, Adipocytes, Cells, Cultured (PMID 11517154)
- adenosine-3',5'-cyclic phosphorothioate inhibits the reaction [Isoproterenol results in increased lipid catabolic process], in Epididymis, Adipose Tissue (PMID 10067847)
- anethole inhibits the reaction [[Isoproterenol affects lipid catabolic process] which results in increased abundance of Thiobarbituric Acid Reactive Substances], in Heart, Mitochondria (PMID 35430261)
- Atenolol promotes the reaction [Quercetin inhibits the reaction [Isoproterenol results in increased lipid catabolic process]], in Heart (PMID 22391854)
- Dinoprostone inhibits the reaction [Isoproterenol results in increased lipid catabolic process], in Epididymis, Adipocytes (PMID 3308432)
- erdosteine inhibits the reaction [[Isoproterenol affects lipid catabolic process] which results in increased abundance of Malondialdehyde], in Heart (PMID 33210414)
- ferruginol inhibits the reaction [[Isoproterenol affects lipid catabolic process] which results in increased abundance of Lipid Peroxides], in Plasma (PMID 32946155)
- ferruginol inhibits the reaction [[Isoproterenol affects lipid catabolic process] which results in increased abundance of Lipid Peroxides], in Heart (PMID 32946155)
- ferruginol inhibits the reaction [[Isoproterenol affects lipid catabolic process] which results in increased abundance of Thiobarbituric Acid Reactive Substances], in Plasma (PMID 32946155)
- ferruginol inhibits the reaction [[Isoproterenol affects lipid catabolic process] which results in increased abundance of Thiobarbituric Acid Reactive Substances], in Heart (PMID 32946155)
- geraniol inhibits the reaction [[Isoproterenol affects lipid catabolic process] which results in increased abundance of Lipid Peroxides], in Plasma (PMID 35608392)
- geraniol inhibits the reaction [[Isoproterenol affects lipid catabolic process] which results in increased abundance of Lipid Peroxides], in Heart (PMID 35608392)
- geraniol inhibits the reaction [[Isoproterenol affects lipid catabolic process] which results in increased abundance of Thiobarbituric Acid Reactive Substances], in Plasma (PMID 35608392)
- geraniol inhibits the reaction [[Isoproterenol affects lipid catabolic process] which results in increased abundance of Thiobarbituric Acid Reactive Substances], in Heart (PMID 35608392)
- Isoproterenol affects lipid catabolic process, in Heart, Mitochondria (PMID 32627257, 35430261)
- Isoproterenol affects lipid catabolic process, in Serum (PMID 32924446, 35815753)
- Isoproterenol affects lipid catabolic process, in Myocardium (PMID 32924446)
- Isoproterenol affects lipid catabolic process, in Plasma (PMID 32946155, 35608392)
- Isoproterenol affects lipid catabolic process, in Heart (PMID 32946155, 33210414, 34435724)
- [Isoproterenol affects lipid catabolic process] which results in increased abundance of Lipid Peroxides, in Plasma (PMID 32946155, 35608392)
- [Isoproterenol affects lipid catabolic process] which results in increased abundance of Lipid Peroxides, in Heart (PMID 32946155, 35608392, 35815753)
- [Isoproterenol affects lipid catabolic process] which results in increased abundance of Lipid Peroxides, in Serum (PMID 35815753)
- [Isoproterenol affects lipid catabolic process] which results in increased abundance of Malondialdehyde, in Serum (PMID 32924446)
- [Isoproterenol affects lipid catabolic process] which results in increased abundance of Malondialdehyde, in Myocardium (PMID 32924446)
- [Isoproterenol affects lipid catabolic process] which results in increased abundance of Malondialdehyde, in Heart (PMID 33210414, 35130744)
- [Isoproterenol affects lipid catabolic process] which results in increased abundance of Thiobarbituric Acid Reactive Substances, in Heart, Mitochondria (PMID 32627257, 35430261)
- [Isoproterenol affects lipid catabolic process] which results in increased abundance of Thiobarbituric Acid Reactive Substances, in Plasma (PMID 32946155, 35608392)
- [Isoproterenol affects lipid catabolic process] which results in increased abundance of Thiobarbituric Acid Reactive Substances, in Heart (PMID 32946155, 34435724, 35608392)
- [Isoproterenol affects lipid catabolic process] which results in increased abundance of Thiobarbituric Acid Reactive Substances, in Serum (PMID 35815753)
- Isoproterenol results in increased lipid catabolic process, in Epididymis, Adipose Tissue (PMID 10067847, 1193734)
- Isoproterenol results in increased lipid catabolic process, in Adipocytes (PMID 2822560, 6321260)
- Isoproterenol results in increased lipid catabolic process, in Epididymis, Adipocytes, Cells, Cultured (PMID 10067847, 11517154)
- Isoproterenol results in increased lipid catabolic process, in Adipocytes, White (PMID 10344530)
- Isoproterenol results in increased lipid catabolic process, in Adipocytes, Cells, Cultured (PMID 11160373, 18685068)
- Isoproterenol results in increased lipid catabolic process, in Adipocytes, Cell-Free System (PMID 10924329)
- Isoproterenol results in increased lipid catabolic process, in Epididymis, Adipose Tissue, Adipocytes, Cells, Cultured (PMID 10894095)
- Isoproterenol results in increased lipid catabolic process, in Epididymis, Adipocytes (PMID 3308432)
- Isoproterenol results in increased lipid catabolic process, in Adipose Tissue, Cells, Cultured (PMID 11060898)
- Isoproterenol results in increased lipid catabolic process (PMID 2252613)
- Isoproterenol results in increased lipid catabolic process, in Abdomen, Adipocytes, Cells, Cultured (PMID 11517154)
- Isoproterenol results in increased lipid catabolic process, in Plasma (PMID 25794854, 26995004)
- Isoproterenol results in increased lipid catabolic process, in Heart (PMID 22391854, 26277537)
- Isoproterenol results in increased lipid catabolic process, in Heart, Mitochondria (PMID 26721194)
- Isoproterenol results in increased lipid catabolic process, in Heart, Myocardium (PMID 26996544)
- Isoproterenol results in increased lipid catabolic process, in Serum (PMID 24117263)
- KT 5720 inhibits the reaction [Isoproterenol results in increased lipid catabolic process], in Adipocytes, Cells, Cultured (PMID 18685068)
- Lutein inhibits the reaction [[Isoproterenol affects lipid catabolic process] which results in increased abundance of Thiobarbituric Acid Reactive Substances], in Heart (PMID 34435724)
- Melatonin inhibits the reaction [Isoproterenol results in increased lipid catabolic process], in Abdomen, Adipocytes, Cells, Cultured (PMID 11517154)
- N-(2-(1-naphthalenyl)ethyl)cyclobutanecarboxamide inhibits the reaction [Melatonin inhibits the reaction [Isoproterenol results in increased lipid catabolic process]], in Abdomen, Adipocytes, Cells, Cultured (PMID 11517154)
- N-(2-cyclohexyloxy-4-nitrophenyl)methanesulfonamide promotes the reaction [Isoproterenol results in increased lipid catabolic process], in Adipose Tissue, Cells, Cultured (PMID 11060898)
- Papaverine inhibits the reaction [Isoproterenol results in increased lipid catabolic process], in Epididymis, Adipose Tissue, Adipocytes, Cells, Cultured (PMID 10894095)
- Pertussis Toxin inhibits the reaction [Melatonin inhibits the reaction [Isoproterenol results in increased lipid catabolic process]], in Abdomen, Adipocytes, Cells, Cultured (PMID 11517154)
- Phenoxybenzamine inhibits the reaction [Isoproterenol results in increased lipid catabolic process], in Epididymis, Adipose Tissue (PMID 1193734)
- Phentolamine inhibits the reaction [Isoproterenol results in increased lipid catabolic process], in Epididymis, Adipose Tissue (PMID 1193734)
- Phenylephrine inhibits the reaction [Isoproterenol results in increased lipid catabolic process], in Adipocytes (PMID 6321260)
- Quercetin inhibits the reaction [Isoproterenol results in increased lipid catabolic process], in Heart (PMID 22391854)
- Quercetin inhibits the reaction [Isoproterenol results in increased lipid catabolic process], in Serum (PMID 24117263)
- Rosuvastatin Calcium inhibits the reaction [[Isoproterenol affects lipid catabolic process] which results in increased abundance of Malondialdehyde], in Heart (PMID 35130744)
- Rutin inhibits the reaction [Isoproterenol results in increased lipid catabolic process], in Serum (PMID 24117263)
- sinapinic acid inhibits the reaction [[Isoproterenol affects lipid catabolic process] which results in increased abundance of Thiobarbituric Acid Reactive Substances], in Heart, Mitochondria (PMID 32627257)
- Thymol inhibits the reaction [Isoproterenol results in increased lipid catabolic process], in Heart, Mitochondria (PMID 26721194)
- Thymol inhibits the reaction [Isoproterenol results in increased lipid catabolic process], in Heart, Myocardium (PMID 26996544)
- timosaponin B-II inhibits the reaction [Isoproterenol results in increased lipid catabolic process], in Heart (PMID 26277537)
- Vanillic Acid inhibits the reaction [Isoproterenol results in increased lipid catabolic process], in Plasma (PMID 25794854)
- alpha-pinene inhibits the reaction [[Isoproterenol results in increased lipid oxidation] which results in increased abundance of Lipid Peroxides], in Plasma (PMID 32602371)
- alpha-pinene inhibits the reaction [[Isoproterenol results in increased lipid oxidation] which results in increased abundance of Lipid Peroxides], in Heart (PMID 32602371)
- alpha-pinene inhibits the reaction [[Isoproterenol results in increased lipid oxidation] which results in increased abundance of Thiobarbituric Acid Reactive Substances], in Plasma (PMID 32602371)
- alpha-pinene inhibits the reaction [[Isoproterenol results in increased lipid oxidation] which results in increased abundance of Thiobarbituric Acid Reactive Substances], in Heart (PMID 32602371)
- Apigenin inhibits the reaction [Isoproterenol results in increased lipid oxidation], in Myoblasts, Cardiac, Cell Line (PMID 30152906)
- Apigenin inhibits the reaction [[Isoproterenol results in increased lipid oxidation] which results in increased abundance of Lipid Peroxides], in Myoblasts, Cardiac, Cell Line (PMID 30152906)
- Apigenin inhibits the reaction [[Isoproterenol results in increased lipid oxidation] which results in increased abundance of Thiobarbituric Acid Reactive Substances], in Myoblasts, Cardiac, Cell Line (PMID 30152906)
- bisabolol inhibits the reaction [Isoproterenol results in increased lipid oxidation], in Plasma (PMID 30088836)
- bisabolol inhibits the reaction [Isoproterenol results in increased lipid oxidation], in Heart (PMID 30088836)
- bisabolol inhibits the reaction [[Isoproterenol results in increased lipid oxidation] which results in increased abundance of Lipid Peroxides], in Plasma (PMID 30088836)
- bisabolol inhibits the reaction [[Isoproterenol results in increased lipid oxidation] which results in increased abundance of Lipid Peroxides], in Heart (PMID 30088836)
- bisabolol inhibits the reaction [[Isoproterenol results in increased lipid oxidation] which results in increased abundance of Thiobarbituric Acid Reactive Substances], in Plasma (PMID 30088836)
- Catechin inhibits the reaction [Isoproterenol results in increased lipid oxidation], in Heart, Mitochondria (PMID 23261676)
- Enalapril inhibits the reaction [Isoproterenol results in increased lipid oxidation], in Heart (PMID 30623541)
- Enalapril inhibits the reaction [[Isoproterenol results in increased lipid oxidation] which results in increased abundance of Malondialdehyde], in Heart (PMID 30623541)
- Hesperidin inhibits the reaction [Isoproterenol results in increased lipid oxidation], in Heart (PMID 30623541)
- Hesperidin inhibits the reaction [[Isoproterenol results in increased lipid oxidation] which results in increased abundance of Malondialdehyde], in Heart (PMID 30623541)
- Isoproterenol results in increased lipid oxidation, in Heart, Mitochondria (PMID 23261676)
- Isoproterenol results in increased lipid oxidation, in Myocardium (PMID 24201307, 32007421)
- Isoproterenol results in increased lipid oxidation, in Heart (PMID 23872883, 24026955, 25537132)
- Isoproterenol results in increased lipid oxidation, in Myoblasts, Cardiac, Cell Line (PMID 30152906)
- Isoproterenol results in increased lipid oxidation, in Plasma (PMID 30088836, 32602371, 33242989)
- [Isoproterenol results in increased lipid oxidation] which results in increased abundance of Lipid Peroxides, in Heart (PMID 25537132, 30088836, 32602371)
- [Isoproterenol results in increased lipid oxidation] which results in increased abundance of Lipid Peroxides, in Myoblasts, Cardiac, Cell Line (PMID 30152906)
- [Isoproterenol results in increased lipid oxidation] which results in increased abundance of Lipid Peroxides, in Plasma (PMID 30088836, 32602371, 33242989)
- [Isoproterenol results in increased lipid oxidation] which results in increased abundance of Malondialdehyde, in Heart (PMID 23872883, 24026955, 27527349)
- [Isoproterenol results in increased lipid oxidation] which results in increased abundance of Malondialdehyde, in Myocardium (PMID 32007421)
- [Isoproterenol results in increased lipid oxidation] which results in increased abundance of Thiobarbituric Acid Reactive Substances, in Heart (PMID 25537132, 32602371, 33242989)
- [Isoproterenol results in increased lipid oxidation] which results in increased abundance of Thiobarbituric Acid Reactive Substances, in Myoblasts, Cardiac, Cell Line (PMID 30152906)
- [Isoproterenol results in increased lipid oxidation] which results in increased abundance of Thiobarbituric Acid Reactive Substances, in Plasma (PMID 30088836, 32602371, 33242989)
- Plant Extracts inhibits the reaction [Isoproterenol results in increased lipid oxidation], in Heart (PMID 23872883)
- Plant Extracts inhibits the reaction [[Isoproterenol results in increased lipid oxidation] which results in increased abundance of Malondialdehyde], in Heart (PMID 23872883)
- protocatechuic acid inhibits the reaction [[Isoproterenol results in increased lipid oxidation] which results in increased abundance of Malondialdehyde], in Heart (PMID 36593721)
- Quercetin inhibits the reaction [Isoproterenol results in increased lipid oxidation], in Heart (PMID 25537132, 27527349)
- Quercetin inhibits the reaction [[Isoproterenol results in increased lipid oxidation] which results in increased abundance of Lipid Peroxides], in Heart (PMID 25537132)
- Quercetin inhibits the reaction [[Isoproterenol results in increased lipid oxidation] which results in increased abundance of Malondialdehyde], in Heart (PMID 27527349)
- Quercetin inhibits the reaction [[Isoproterenol results in increased lipid oxidation] which results in increased abundance of Thiobarbituric Acid Reactive Substances], in Heart (PMID 25537132)
- Rosuvastatin Calcium inhibits the reaction [Isoproterenol results in increased lipid oxidation], in Myocardium (PMID 32007421)
- Rosuvastatin Calcium inhibits the reaction [[Isoproterenol results in increased lipid oxidation] which results in increased abundance of Malondialdehyde], in Myocardium (PMID 32007421)
- Tretinoin inhibits the reaction [Isoproterenol results in increased lipid oxidation], in Myocardium (PMID 32007421)
- Tretinoin inhibits the reaction [[Isoproterenol results in increased lipid oxidation] which results in increased abundance of Malondialdehyde], in Myocardium (PMID 32007421)
- Vincristine inhibits the reaction [Isoproterenol results in increased lipid oxidation], in Myocardium (PMID 24201307)
- Vincristine inhibits the reaction [Isoproterenol results in increased lipid oxidation], in Heart (PMID 25537132)
- Vincristine inhibits the reaction [[Isoproterenol results in increased lipid oxidation] which results in increased abundance of Lipid Peroxides], in Heart (PMID 25537132)
- Vincristine inhibits the reaction [[Isoproterenol results in increased lipid oxidation] which results in increased abundance of Thiobarbituric Acid Reactive Substances], in Heart (PMID 25537132)
- zingiberene inhibits the reaction [[Isoproterenol results in increased lipid oxidation] which results in increased abundance of Lipid Peroxides], in Plasma (PMID 33242989)
- zingiberene inhibits the reaction [[Isoproterenol results in increased lipid oxidation] which results in increased abundance of Lipid Peroxides], in Heart (PMID 33242989)
- zingiberene inhibits the reaction [[Isoproterenol results in increased lipid oxidation] which results in increased abundance of Thiobarbituric Acid Reactive Substances], in Plasma (PMID 33242989)
- zingiberene inhibits the reaction [[Isoproterenol results in increased lipid oxidation] which results in increased abundance of Thiobarbituric Acid Reactive Substances], in Heart (PMID 33242989)
- Isoproterenol affects lipoate metabolic process, in Heart (PMID 32924446)
- [Isoproterenol affects lipoate metabolic process] which results in decreased abundance of Thioctic Acid, in Heart (PMID 32924446)
- Isoproterenol results in increased lymphocyte migration, in Myocardium (PMID 32924446)
- Arbutin inhibits the reaction [Isoproterenol results in decreased malate dehydrogenase activity], in Heart, Mitochondria (PMID 32757845)
- Isoproterenol results in decreased malate dehydrogenase activity, in Heart, Mitochondria (PMID 26721194, 32627257, 32757845)
- sinapinic acid inhibits the reaction [Isoproterenol results in decreased malate dehydrogenase activity], in Heart, Mitochondria (PMID 32627257)
- Thymol inhibits the reaction [Isoproterenol results in decreased malate dehydrogenase activity], in Heart, Mitochondria (PMID 26721194)
- Catechin inhibits the reaction [Isoproterenol affects malate metabolic process], in Heart, Mitochondria (PMID 23261676)
- Isoproterenol affects malate metabolic process, in Heart, Mitochondria (PMID 23261676)
- benidipine inhibits the reaction [[Isoproterenol results in increased membrane lipid catabolic process] which results in increased abundance of Malondialdehyde], in Heart (PMID 25269373)
- Isoproterenol results in increased membrane lipid catabolic process, in Myocardium (PMID 21191138)
- Isoproterenol results in increased membrane lipid catabolic process (PMID 21469598)
- [Isoproterenol results in increased membrane lipid catabolic process] which results in increased abundance of Malondialdehyde, in Heart (PMID 25269373)
- Plant Extracts inhibits the reaction [Isoproterenol results in increased membrane lipid catabolic process], in Myocardium (PMID 21191138)
- Plant Extracts inhibits the reaction [Isoproterenol results in increased membrane lipid catabolic process] (PMID 21469598)
- Propranolol inhibits the reaction [Isoproterenol results in increased membrane lipid catabolic process], in Myocardium (PMID 21191138)
- Isoproterenol results in decreased membrane organization, in Myocytes, Cardiac, Cells, Cultured (PMID 28099878)
- Isoproterenol results in decreased memory (PMID 32865837)
- sodium thiosulfate inhibits the reaction [Isoproterenol results in decreased memory] (PMID 32865837)
- Isoproterenol results in decreased mitochondrial DNA replication, in Heart, Mitochondria (PMID 32865837)
- Isoproterenol results in decreased mitochondrial DNA replication, in Corpus Striatum, Mitochondria (PMID 32865837)
- Isoproterenol results in decreased mitochondrial DNA replication, in Cerebral Cortex, Mitochondria (PMID 32865837)
- Isoproterenol results in increased mitochondrial DNA replication, in Plasma, Mitochondria (PMID 32865837)
- sodium thiosulfate inhibits the reaction [Isoproterenol results in decreased mitochondrial DNA replication], in Heart, Mitochondria (PMID 32865837)
- sodium thiosulfate inhibits the reaction [Isoproterenol results in decreased mitochondrial DNA replication], in Cerebral Cortex, Mitochondria (PMID 32865837)
- sodium thiosulfate inhibits the reaction [Isoproterenol results in increased mitochondrial DNA replication], in Plasma, Mitochondria (PMID 32865837)
- benidipine inhibits the reaction [Isoproterenol results in decreased mitochondrial membrane organization], in Heart (PMID 25269373)
- Isoproterenol results in decreased mitochondrial membrane organization, in Heart (PMID 25269373)
- Isoproterenol results in increased mitochondrion disassembly, in Heart, Mitochondria (PMID 26721194)
- Thymol inhibits the reaction [Isoproterenol results in increased mitochondrion disassembly], in Heart, Mitochondria (PMID 26721194)
- Isoproterenol affects mitochondrion organization, in Myocardium (PMID 33238178)
- Isoproterenol results in decreased mitochondrion organization, in Myocytes, Cardiac (PMID 27491814)
- Isoproterenol results in decreased mitochondrion organization, in Heart, Mitochondria (PMID 32627257)
- sinapinic acid inhibits the reaction [Isoproterenol results in decreased mitochondrion organization], in Heart, Mitochondria (PMID 32627257)
- Isoproterenol results in decreased NADH dehydrogenase activity, in Heart, Mitochondria (PMID 26721194)
- Thymol inhibits the reaction [Isoproterenol results in decreased NADH dehydrogenase activity], in Heart, Mitochondria (PMID 26721194)
- Isoproterenol results in decreased NADH dehydrogenase (ubiquinone) activity, in Heart, Mitochondria (PMID 32865837)
- Isoproterenol results in decreased NADH dehydrogenase (ubiquinone) activity, in Corpus Striatum, Mitochondria (PMID 32865837)
- Isoproterenol results in decreased NADH dehydrogenase (ubiquinone) activity, in Blood, Mitochondria (PMID 32865837)
- sodium thiosulfate inhibits the reaction [Isoproterenol results in decreased NADH dehydrogenase (ubiquinone) activity], in Heart, Mitochondria (PMID 32865837)
- sodium thiosulfate inhibits the reaction [Isoproterenol results in decreased NADH dehydrogenase (ubiquinone) activity], in Corpus Striatum, Mitochondria (PMID 32865837)
- sodium thiosulfate inhibits the reaction [Isoproterenol results in decreased NADH dehydrogenase (ubiquinone) activity], in Blood, Mitochondria (PMID 32865837)
- 4-(2-methylthiophenyl)-N-(1,2,3,4-tetrahydronaphthalen-1-yl)-1-piperazinehexanamide inhibits the reaction [[Dietary Fats co-treated with Isoproterenol] results in increased necrotic cell death], in Heart (PMID 32329363)
- 5-Methoxypsoralen inhibits the reaction [Isoproterenol results in increased necrotic cell death], in Heart (PMID 35815753)
- anethole inhibits the reaction [Isoproterenol results in increased necrotic cell death], in Myocardium (PMID 35430261)
- [Dietary Fats co-treated with Isoproterenol] results in increased necrotic cell death, in Heart (PMID 32329363)
- erdosteine inhibits the reaction [Isoproterenol results in increased necrotic cell death], in Heart (PMID 33210414)
- [Glyburide co-treated with Isoproterenol] results in increased necrotic cell death, in Heart (PMID 35305975)
- Isoproterenol results in increased necrotic cell death, in Heart (PMID 32329363, 33210414, 35305975)
- Isoproterenol results in increased necrotic cell death, in Myocardium (PMID 35430261)
- pyrvinium inhibits the reaction [[Glyburide co-treated with Isoproterenol] results in increased necrotic cell death], in Heart (PMID 35305975)
- pyrvinium inhibits the reaction [Isoproterenol results in increased necrotic cell death], in Heart (PMID 35305975)
- Berberine inhibits the reaction [Isoproterenol results in increased negative regulation of ATP biosynthetic process], in Heart (PMID 38981847)
- Isoproterenol results in increased negative regulation of ATP biosynthetic process, in Heart (PMID 38981847)
- Carvedilol inhibits the reaction [Isoproterenol results in decreased negative regulation of blood pressure], in Heart (PMID 25496245)
- imetit inhibits the reaction [Isoproterenol results in decreased negative regulation of blood pressure], in Heart (PMID 25496245)
- Isoproterenol results in decreased negative regulation of blood pressure, in Heart (PMID 25496245)
- Isoproterenol results in increased negative regulation of blood pressure, in Heart (PMID 26056852)
- oleuropein inhibits the reaction [Isoproterenol results in increased negative regulation of blood pressure], in Heart (PMID 26056852)
- Isoproterenol results in increased negative regulation of catalase activity, in Heart, Blood, Serum (PMID 38981847)
- Apigenin inhibits the reaction [Isoproterenol results in increased negative regulation of cell population proliferation], in Myoblasts, Cardiac, Cell Line (PMID 30152906)
- Isoproterenol results in increased negative regulation of cell population proliferation, in Myoblasts, Cardiac, Cell Line (PMID 30152906)
- Isoproterenol results in increased negative regulation of cholesterol metabolic process, in Serum (PMID 26056852)
- oleuropein inhibits the reaction [Isoproterenol results in increased negative regulation of cholesterol metabolic process], in Serum (PMID 26056852)
- Isoproterenol results in increased negative regulation of glutathione biosynthetic process, in Blood, Serum (PMID 33998037)
- Apigenin inhibits the reaction [Isoproterenol results in increased negative regulation of glutathione peroxidase activity], in Myoblasts, Cardiac, Cell Line (PMID 30152906)
- Isoproterenol results in increased negative regulation of glutathione peroxidase activity, in Myoblasts, Cardiac, Cell Line (PMID 30152906)
- Isoproterenol results in increased negative regulation of low-density lipoprotein particle clearance, in Serum (PMID 26056852)
- oleuropein inhibits the reaction [Isoproterenol results in increased negative regulation of low-density lipoprotein particle clearance], in Serum (PMID 26056852)
- Isoproterenol results in decreased negative regulation of mitochondrial membrane potential, in Myocytes, Cardiac (PMID 27491814)
